L-proline degradation into L-glutamate in Bacillus cereus (strain G9842)

Class: Amino-acid degradation

Sub-pathway: L-glutamate from L-proline
Step 2 of 2: 1-pyrroline-5-carboxylate dehydrogenase, gene rocA (BCG9842_B4965), UniProt B7IUW8, EC 1.2.1.88
  L-glutamate 5-semialdehyde + NAD(+) + H2O = L-glutamate + NADH + 2 H(+) [RHEA:30235]
  Evidence for the pathway: by sequence model
